Trp53: innate immunity interactions
Curated in InnateDB. Organism: Mus musculus.

- Elavl1 interacts with Trp53 (transcriptional regulation; Trp53 rna). coimmunoprecipitation, keratinocyte, keratinocyte cell line, PMID 18680106
- Mapk8 physically interacts with Trp53 (physical interaction). coimmunoprecipitation, fibroblast, connective tissue, PMID 12514174
- Mdm2 interacts with Trp53 (physical association). coimmunoprecipitation, PMID 9653180; anti bait coimmunoprecipitation, PMID 18359851; coimmunoprecipitation, fibroblast, embryonic fibroblast cell line, PMID 11715018; anti bait coimmunoprecipitation, PMID 18695251; affinity chromatography technology, PMID 18566590; affinity chromatography technology, PMID 17936560; affinity chromatography technology, PMID 22216266; affinity chromatography technology, PMID 17086174; affinity chromatography technology, PMID 18309296; affinity chromatography technology, PMID 20697359; anti bait coimmunoprecipitation, Embryonic fibroblast, PMID 17157790; anti bait coimmunoprecipitation, Embryonic fibroblast, PMID 17936560; affinity chromatography technology, PMID 23580573; affinity chromatography technology, PMID 21738215; affinity chromatography technology, PMID 10706102; affinity chromatography technology, PMID 20818388; affinity chromatography technology, PMID 22666487; affinity chromatography technology, PMID 10205143; affinity chromatography technology, PMID 22805162; anti bait coimmunoprecipitation, PMID 25117711; anti bait coimmunoprecipitation, PMID 21857681; tandem affinity purification, PMID 19556538
- Rela interacts with Trp53 (physical association). anti bait coimmunoprecipitation, neostriatum, PMID 21887328
- Stat1 physically interacts with Trp53 (physical interaction). coimmunoprecipitation, fibroblast, PMID 14602726
- Trp53 interacts with Bax (physical association; Bax dna). unspecified method, PMID 11932750; chromatin immunoprecipitation assay, fibroblast, embryonic fibroblast cell line, PMID 21710255; chromatin immunoprecipitation assay, fibroblast, embryonic fibroblast cell line, PMID 25603536
- Trp53 interacts with Bax (physical association; Trp53 dna, Bax dna). unspecified method, PMID 11932750; chromatin immunoprecipitation assay, fibroblast, embryonic fibroblast cell line, PMID 21710255; chromatin immunoprecipitation assay, fibroblast, embryonic fibroblast cell line, PMID 25603536
- Trp53 interacts with Cdkn1a (physical association; Cdkn1a dna). unspecified method, PMID 11932750; chromatin immunoprecipitation assay, fibroblast, embryonic fibroblast cell line, PMID 26334721
- Trp53 interacts with Mdm2 (physical association; Mdm2 dna). unspecified method, PMID 8319905; chromatin immunoprecipitation assay, fibroblast, embryonic fibroblast cell line, PMID 26334721
- Trp53 interacts with Pmaip1 (physical association; Pmaip1 dna). unspecified method, PMID 11932750; chromatin immunoprecipitation assay, fibroblast, embryonic fibroblast cell line, PMID 26334721
- Trp53 interacts with Stat2 (physical association; Trp53 dna). chromatin immunoprecipitation assays, embryonic fibroblast cell line, PMID 12872134
- Trp53 interacts with Stat3 (physical association; Trp53 dna). chromatin immunoprecipitation assay, hippocampus, PMID 23115188
- Trp53 physically associates with Trp53 (physical association). coimmunoprecipitation, fibroblast, connective tissue, PMID 12514174; x-ray crystallography, PMID 11152481; two hybrid, PMID 20211142; x-ray crystallography, PMID 16717092
- Trp53 physically interacts with Sfn (physical interaction; Sfn dna). chromatin immunoprecipitation assays, keratinocyte, skin, PMID 17643371
- Trp53 physically interacts with Wwox (physical interaction). coimmunoprecipitation, fibroblast, connective tissue, PMID 12514174
- Zbtb7c interacts with Trp53 (physical association; Trp53 dna). anti bait coimmunoprecipitation, fibroblast, embryonic fibroblast cell line, PMID 22253232; affinity chromatography technology, PMID 22253232